A compound

Properties:
  Formula: C8H9NO2
  Exact mass: 151.0633
  Mol weight: 151.16

Reactions:
  this compound + H2O <=> (R)-Mandelate + Ammonia (R05783, EC 3.5.1.86)

Pathways:
  Aminobenzoate degradation (map00627)
  Microbial metabolism in diverse environments (map01120)

The compound described above: (R)-Mandelamide
KEGG compound C07301

Cross-references:
  PubChem: 9509
  NIKKAJI: J74.046B
